YKR041W (SGD:S000001749)
Organism: Saccharomyces cerevisiae S288C
Type: Gene Ontology causal activity model

Annotated activities:
- YKR041W has no recorded biological process [no data found: GO_REF:0000015]
- YKR041W has no recorded molecular function [no data found: GO_REF:0000015]
Other statements:
- YKR041W (located in cytoplasm) [high throughput direct assay: PMID 14562095]
- YKR041W (located in mitotic spindle) [direct assay: PMID 21777356]
- YKR041W (located in nucleus) [direct assay: PMID 21777356]